Category: Adenoma, Trabecular
Organism: Homo sapiens
Source: DisGeNet, disease

Members (32):
ABCG2, AIP, ALOX5, AMACR, APC, ATP1A1, ATP2A3, ATP2B3, BCL2, BCL2L1, CACNA1D, CTNNB1, CYP1B1, GJA1, GJB1, IGF1, KCNJ5, KRAS, MTRR, MUC2, NF1, PRL, PTMA, SELENOP, SLC19A1, SUZ12, TCN2, TP53, TRPM7, TSHR, TXNRD1, VHL